One subsystem of Curated model of A. baumannii AB0057 (BioModels MODEL2406250011), a genome-scale metabolic model of Acinetobacter baumannii AB0057: 15 reactions and 16 genes.

- D-ribulose 5-phosphate(2-) -> 3,4-dihydroxy-2-butanone 4-phosphate + Formate + H+ in the cytoplasm. 3,4-Dihydroxy-2-butanone-4-phosphate synthase (EC 4.1.99.12), encoded by 480119.5.peg.3692 or 480119.5.peg.855.
- 4-(1-D-Ribitylamino)-5-aminouracil + 3,4-dihydroxy-2-butanone 4-phosphate -> 6,7-Dimethyl-8-(1-D-ribityl)lumazine + 2 H2O + phosphate in the cytoplasm. Riboflavin synthase (EC 2.5.1.9, 2.5.1.78), encoded by 480119.5.peg.3693.
- 2 6,7-Dimethyl-8-(1-D-ribityl)lumazine -> 4-(1-D-Ribitylamino)-5-aminouracil + Riboflavin in the cytoplasm. Riboflavin synthase (EC 2.5.1.9), encoded by 480119.5.peg.312.
- H+ + NADH + Riboflavin -> NAD+ + Reduced riboflavin in the cytoplasm. Flavin reductase (NAD) (EC 1.5.1.36, 1.5.1.41), encoded by g.1744.peg.2493.
- ATP + Riboflavin -> ADP + FMN + H+ in the cytoplasm. Riboflavin kinase (EC 2.7.1.26), encoded by 480119.5.peg.68.
- ATP + FMN + H+ -> FAD + Diphosphate in the cytoplasm. FMN adenylyltransferase (EC 2.7.7.2), encoded by 480119.5.peg.68.
- FMN + H+ + NADH -> Reduced FMN + NAD+ in the cytoplasm. FMN reductase (EC 1.5.1.29, 1.5.1.-, 1.5.1.36, 1.5.1.39, 1.5.1.41, 1.5.1.42), encoded by g.1744.peg.2203.
- GTP + 3 H2O -> 2,5-Diamino-6-hydroxy-4-(5-phosphoribosylamino)-pyrimidine + Formate + 2 H+ + Diphosphate in the cytoplasm. GTP cyclohydrolase II (EC 3.5.4.25), encoded by g.1744.peg.2752 or g.1744.peg.2153.
- 2,5-Diamino-6-hydroxy-4-(5-phosphoribosylamino)-pyrimidine + H2O + H+ -> 5-Amino-6-(5-phosphoribosylamino)uracil + Ammonium in the cytoplasm. Diaminohydroxyphosphoribosylaminopyrimidine deaminase (EC 3.5.4.26), encoded by (g.1744.peg.2298 and g.1744.peg.2298) or g.1744.peg.3402.
- 5-Amino-6-(5-phosphoribosylamino)uracil + H+ + NADPH -> 5-Amino-6-(5-phosphoribitylamino)uracil + NADP+ in the cytoplasm. 5-amino-6-(5-phosphoribosylamino)uracil reductase (EC 1.1.1.193), encoded by 480119.5.peg.310.
- 5-Amino-6-(5-phosphoribitylamino)uracil + H2O -> 4-(1-D-Ribitylamino)-5-aminouracil + phosphate in the cytoplasm. Pyrimidine phosphatase (EC 3.1.3.-, 3.1.3.104), encoded by unknown gene.
- GTP + 3 H2O -> 2,5-Diamino-6-(ribosylamino)-4-(3H)-pyrimidinone 5-phosphate + Formate + 2 H+ + Diphosphate in the cytoplasm. GTP cyclohydrolase II (25drapp) (EC 3.5.4.25), encoded by 480119.5.peg.3421 or 480119.5.peg.3692.
- 2,5-Diamino-6-(ribosylamino)-4-(3H)-pyrimidinone 5-phosphate + H2O + H+ -> 5-Amino-6-(5-phosphoribosylamino)uracil + Ammonium in the cytoplasm. Diaminohydroxyphosphoribosylaminopryrimidine deaminase (25drapp) (EC 3.5.4.26), encoded by 480119.5.peg.310.
- ATP + GTP -> AMP + Guanosine 3-diphosphate 5-triphosphate + H+ in the cytoplasm. GTP diphosphokinase (EC 2.7.6.5), encoded by g.1744.peg.3766 or g.1744.peg.2520.
- H2O + NMN -> phosphate + N-Ribosylnicotinamide in the cytoplasm. 5'-nucleotidase (dTMP) (EC 3.1.3.35, 3.1.3.5, 3.1.3.89), encoded by g.1744.peg.1099.

Subsystem: Vitamin B2 metabolism